Curated chemical-gene interactions, Comparative Toxicogenomics Database
Organism: Macaca

The compound results in decreased activity of protein:
- ACHE (PMID 24384224)
- BCHE (PMID 29129799)

Interactions in context:
- BCHE protein modified form inhibits the reaction [the compound results in decreased activity of ACHE protein] (PMID 24384224)
- RS194B inhibits the reaction [the compound results in decreased activity of ACHE protein] (PMID 29129799)
- RS194B inhibits the reaction [the compound results in decreased activity of BCHE protein] (PMID 29129799)

Compound: Paraoxon (MeSH D010261)
